Category: Channels;Ligand_gated_ion_channels;cys-loop
Organism: Homo sapiens
Source: Surfaceome, subclasses

Members (45):
- CHRNA1, CHRNA10, CHRNA2, CHRNA3, CHRNA4, CHRNA5, CHRNA6, CHRNA7, CHRNA9, CHRNB1, CHRNB2, CHRNB3, CHRNB4, CHRND, CHRNE, CHRNG, GABRA1, GABRA2, GABRA3, GABRA4, GABRA5, GABRA6, GABRB1, GABRB2, GABRB3, GABRD, GABRE, GABRG1, GABRG2, GABRG3, GABRP, GABRQ, GABRR1, GABRR2, GABRR3, GLRA1, GLRA2, GLRA3, GLRB, HTR3A, HTR3B, HTR3C, HTR3D, HTR3E, ZACN